adsl (ZFIN:ZDB-GENE-030131-6363)
GO-CAM causal activity model. Organism: Danio rerio.

Other statements:
- adsl (located in cytoplasm) [sequence similarity: GO_REF:0000024]